# ATP8B2-CDC50B P4-ATPase complex
Type: complex
Organism: Homo sapiens
Identifier: SIGNOR-C673
Members: ATP8B2, TMEM30B

Targets:
1. ATP8B2-CDC50B P4-ATPase complex (complex) up-regulates Phospholipid_translocation (phenotype) (indirect). PMID 30509129